MNXR111644: R08063

Reaction: H(+) + 9-ribosyl-trans-zeatin 5'-diphosphate + phosphate = 9-ribosyl-trans-zeatin 5'-triphosphate + H2O
Mass and charge balanced.

The same reaction in each source database:
- KEGG R08063: trans-Zeatin riboside triphosphate + H2O <=> trans-Zeatin riboside diphosphate + Orthophosphate
- MetaCyc RXN-4310: trans-zeatin riboside triphosphate + H2O => trans-zeatin riboside diphosphate + phosphate + H+
- ModelSEED rxn07852 (R08063): H2O + trans-Zeatin riboside triphosphate = Phosphate + H+ + trans-Zeatin riboside diphosphate
- ModelSEED rxn33133 (RXN-4310; rxn1154_p): H2O + trans-Zeatin riboside triphosphate = Phosphate + H+ + trans-Zeatin riboside diphosphate
